EC 4.1.1.35: UDP-glucuronate decarboxylase (BRENDA) (part 1 of 2)
Reaction: UDP-D-glucuronate = UDP-D-xylose + CO2
Class: Lyases > Carbon-carbon lyases > Carboxy-lyases
Synonyms: Decarboxylase, uridine diphosphoglucuronate, Uridine-diphospho glucuronate decarboxylase, UDP-glucuronate decarboxylase, Uridine diphosphate glucuronate carboxy-lyase, UDPglucuronate carboxy-lyase, UDP-glucuronic acid decarboxylase, UDP-D-glucuronate carboxy-lyase, UDP-D-xylose synthase, UXS, UDP-glucuronate acid decarboxylase, HvUXS1, HvUXS2, HvUXS4, HvUXS3, OsUXS2, OsUXS3, OsUXS1, UDPGlcADCX1, UDP-GlcA decarboxylase, Uxs1, Uxs2, UXS3, UXS7, UXS4, UXS5, UXS6, PelgB_010100016590, PelgB_010100037712, At3g53520, At3g62830, At5g59290, At3g46440, At2g28760
KEGG pathways: Amino sugar and nucleotide sugar metabolism
MetaCyc pathways: UDP-alpha-D-xylose biosynthesis

Dalessandro, G.; Northcote, D.H. Changes in enzymic activities of UDP-D-glucuronate decarboxylase and UDP-D-xylose 4-epimerase during cell division and xylem differentiation in cultured explants of Jerusalem artichoke (1977), Phytochemistry, 16, 853-859.
Organisms: Helianthus tuberosus
Natural substrates and products: the enzyme is directly involved in the production of some of the precursors of hemicellulose and pectin. Close correlation between UDP-D-glucuronate decarboxylase activity and secondary wall formation
Substrates and products: UDP-glucuronate -> UDP-xylose + CO2
Inhibitors (-): p-hydroxymercuribenzoate
KM: 0.6 mM for UDPglucuronate
Source tissue: cell suspension culture; tuber

Dalessandro, G.; Northcote, D.H. Changes in enzymic activities of nucleoside diphosphate sugar interconversions during differentiation of cambium to xylem in pine and fir (1977), Biochem. J., 162, 281-288.
Organisms: Abies grandis, Pinus sylvestris
Natural substrates and products: the enzyme is required for the nucleoside diphosphate sugar interconversion [Pinus sylvestris, Abies grandis]
Substrates and products: UDP-glucuronate -> UDP-xylose + CO2 [Pinus sylvestris, Abies grandis]
Source tissue: cambium (activity decreases from cambium to xylem) [Pinus sylvestris, Abies grandis]; xylem (activity decreases from cambium to xylem) [Pinus sylvestris, Abies grandis]; xylem (differentiated and differentiating) [Pinus sylvestris, Abies grandis]

Dalessandro, G.; Northcote, D.H. Changes in enzymic activities of nucleoside diphosphate sugar interconversions during differentiation of cambium to xylem in sycamore and poplar (1977), Biochem. J., 162, 267-279.
Organisms: Acer pseudoplatanus, Populus x canadensis
Natural substrates and products: increase in activity at the final stage of differentation of cambium to xylem [Populus x canadensis, Acer pseudoplatanus]
Substrates and products: UDP-glucuronate -> UDP-xylose + CO2 [Populus x canadensis, Acer pseudoplatanus]
Source tissue: cambium (increase in activity at the final stage of differentiation of cambium to xylem) [Populus x canadensis, Acer pseudoplatanus]; phloem [Populus x canadensis]; xylem (increase in activity at the final stage of differentiation of cambium to xylem) [Populus x canadensis, Acer pseudoplatanus]; xylem (differentiated and differentiating) [Populus x canadensis, Acer pseudoplatanus]

Ankel, H.; Feingold, D.S. Biosynthesis of uridine diphosphate D-xylose. I. Uridine diphosphate glucuronate carboxy-lyase of wheat germ (1965), Biochemistry, 4, 2468-2475.
Organisms: Triticum aestivum
Reaction and mechanism: UDP-D-glucuronate = UDP-D-xylose + CO2 (mechanism)
Substrates and products: UDP-glucuronate -> UDP-xylose + CO2
Cofactors: NAD+ (1 mol NAD+ is bound per 760000 MW protein)
Inhibitors (-): PCMB; UDP; UDParabinose; UDPglucose; UDPxylose; UMP
KM: 0.3 mM for UDPglucuronate
Source tissue: germ
pH optimum: 6.8-7
pH range: 6-8 (pH 6.0: about 20% of maximal activity, pH 8.0: about 40% of maximal activity)

Fan, D.F.; Feingold, D.S. Biosynthesis of uridine diphosphate D-xylose. V. UDP-D-glucuronate and UDP-D-galacturonate carboxy-lyase of Ampullariella digitata (1972), Arch. Biochem. Biophys., 148, 576-580.
Organisms: Actinoplanes digitatis, Actinoplanes digitatis 399
Substrates and products: UDP-glucuronate -> UDP-xylose + CO2 [Actinoplanes digitatis, Actinoplanes digitatis 399]
Cofactors: NAD+ (dependent on) [Actinoplanes digitatis]

Ankel, H.; Feingold, D.S. UDP-glucuronic acid decarboxylase (1966), Methods Enzymol., 8, 287-292.
Organisms: Papiliotrema laurentii, Triticum aestivum
Substrates and products: UDP-glucuronate -> UDP-xylose + CO2 [Triticum aestivum, Papiliotrema laurentii]
Cofactors: NAD+ [Triticum aestivum]; NAD+ (required) [Papiliotrema laurentii]
Inhibitors (-): 3-acetylpyridine [Papiliotrema laurentii]; 3-Formylpyridine [Papiliotrema laurentii]; 3-Propionylpyridine [Papiliotrema laurentii]; AMP [Papiliotrema laurentii]; NADH (competitive) [Papiliotrema laurentii]; PCMB [Triticum aestivum]; Thionicotinamide [Papiliotrema laurentii]; UDP [Papiliotrema laurentii, Triticum aestivum]; UDPglucose [Papiliotrema laurentii, Triticum aestivum]; UDPxylose [Triticum aestivum]; UMP [Papiliotrema laurentii, Triticum aestivum]
KM: 0.3 mM for UDPglucuronate [Triticum aestivum]; 1.1 mM for UDPglucuronate [Papiliotrema laurentii]
Source tissue: germ [Triticum aestivum]
pH optimum: 6.8-7 [Triticum aestivum]; 7-7.5 [Papiliotrema laurentii]
pH range: 6-7.8 (about 75% of maximal activity at pH 6.0 and 7.8) [Triticum aestivum]; 6.5-8.5 (about 75% of maximal activity at pH 6.5 and pH 7.5) [Papiliotrema laurentii]
Stability: inactivation by repeated freezing and thawing [Papiliotrema laurentii]
Storage: -10°C, retains activity for at least 1 month [Papiliotrema laurentii]

Gustine, D.L.; Hso-Freng Yuan, D.; Kindel, P.K. Uridine diphosphate D-glucuronic acid cyclase and uridine diphosphate D-glucuronic acid carboxy-lyase I from Lemna minor. Purification, characterization, and separation from uridine diphosphate D-glucuronic acid carboxy-lyase II (1975), Arch. Biochem. Biophys., 170, 82-91.
Organisms: Lemna minor
Substrates and products: UDP-glucuronate -> UDP-xylose + CO2
Cofactors: NAD+ (required); NAD+ (optimal concentration: 1-2 mM)
Activators (+): NH4Cl (activates)
Inhibitors (-): iodoacetamide; KCl; NEM
KM: 0.0083 mM for UDPglucuronate
Specific activity: 4.98 µmol/min/mg
pH optimum: 7.7
Thermal stability: 20 °C (rapid inactivation without glycerol)
Stability: stable when stored at -90°C and thawed and frozen three times, at days 0, 50 and 100
Storage: -20°C or -90°C, 60% w/v glycerol, stable for at least 100 days

John, K.V.; Schwartz, N.B.; Ankel, H. UDP-glucuronate carboxy-lyase in cultured chondrocytes (1977), J. Biol. Chem., 252, 6707-6710.
Organisms: Gallus gallus
Substrates and products: UDP-glucuronate -> UDP-xylose + CO2
Activators (+): UDPglucuronate (allosteric activation)
Inhibitors (-): UDPxylose
Source tissue: chondrocyte (in tissue culture, enzyme activity increases up to mid-log phase and decreases rapidly as the growth rate declines)

John, K.V.; Schutzbach, J.S.; Ankel, H. Separation and allosteric properties of two forms of UDP-glucuronate carboxy-lyase (1977), J. Biol. Chem., 252, 8013-8017.
Organisms: Triticum aestivum
Protein: 2 enzyme forms
Natural substrates and products: synthesis of UDPxylose is controlled both by substrate activation and product inhibition of UDPglucuronate carboxy-lyase
Substrates and products: UDP-glucuronate -> UDP-xylose + CO2
Activators (+): D-glucose (activation at low substrate concentrations); UDPglucuronate
Inhibitors (-): UDPxylose
KM: 0.18 mM for UDPglucuronate (enzyme form 1); 0.53 mM for UDPglucuronate (enzyme form 1)
Source tissue: germ
Molecular weight: 210000 Da (gel filtration)
pH optimum: 7

Jacobson, E.S.; Payne, W.R. UDP glucuronate decarboxylase and synthesis of capsular polysaccharide in Cryptococcus neoformans (1982), J. Bacteriol., 152, 932-934.
Organisms: Cryptococcus neoformans
Protein: wild type encapsulated strains B-305 and B-3502
Substrates and products: UDP-glucuronate -> UDP-xylose + CO2
Cofactors: NAD+ (required)
Inhibitors (-): NADH; UDPxylose

Hayashi, T.; Koyama, T.; Matsuda, K. Formation of UDP-xylose and xyloglucan in soybean Golgi membranes (1988), Plant Physiol., 87, 341-345.
Organisms: Glycine max
Substrates and products: UDP-glucuronate -> UDP-xylose + CO2
KM: 0.24 mM for UDPglucuronate
Localisation: Golgi membrane (occurs as a membrane-associated form as well as a soluble form); soluble (occurs as a membrane-associated form as well as a soluble form)
Source tissue: seedling

Robertson, D.; Beech, I.; Bolwell, G.P. Regulation of the enzymes of UDP-sugar metabolism during differentiation of french bean (1995), Phytochemistry, 39, 21-28.
Organisms: Phaseolus vulgaris
Substrates and products: UDP-glucuronate -> UDP-xylose + CO2
Source tissue: cell suspension culture; hypocotyl (activity increases from the early stages of elongation growth, doubled in activity by the time the hypocotyl is differentiating)

Kyossev, Z.N.; Drake, R.R.; Kyosseva, S.V.; Elbein, A.D. Synthesis of a new photoaffinity probe, 5-azido-[32P]UDPxylose, by UDPglucuronate carboxylyase from wheat germ (1995), Eur. J. Biochem., 228, 109-112.
Organisms: Triticum aestivum
Substrates and products: 5-azido-UDP-glucuronate -> 5-azido-UDP-xylose + CO2; UDP-glucuronate -> UDP-xylose + CO2
Source tissue: germ
Storage: -20°C, stable for at least 9 months

Kearns, A.E.; Vertel, B.M.; Schwartz, N.B. Topography of glycosylation and UDP-xylose production (1993), J. Biol. Chem., 268, 11097-11104.
Organisms: Gallus gallus
Substrates and products: UDP-glucuronate -> UDP-xylose + CO2
Localisation: intracellular (lumenal orientation)
Source tissue: chondrocyte

Moriarity, J.L.; Hurt, K.J.; Resnick, A.C.; Storm, P.B.; Laroy, W.; Schnaar, R.L.; Snyder, S.H. UDP-glucuronate decarboxylase, a key enzyme in proteoglycan synthesis: cloning, characterization, and localization (2002), J. Biol. Chem., 277, 16968-16975.
Organisms: Rattus norvegicus
Protein: Uxs1 (Q5PQX0) (rat)
Natural substrates and products: key enzyme in proteoglycan synthesis
Substrates and products: UDP-D-glucuronate -> UDP-D-xylose + CO2
Localisation: cytosol; Golgi apparatus
Molecular weight: 47000 Da (Western blot)
Cloning: cloned and expressed in bacteria and transfected HEK293T cells
Names used: UDP-glucuronate decarboxylase

Suzuki, K.; Suzuki, Y.; Kitamura, S. Cloning and expression of a UDP-glucuronic acid decarboxylase gene in rice (2003), J. Exp. Bot., 54, 1997-1999.
Organisms: Oryza sativa
Protein: UXS-4 (Q8W3J1) (rice, cv.Nipponbare (monocots))
Substrates and products: UDP-D-glucuronate -> UDP-D-xylose + CO2
Localisation: membrane
Molecular weight: 40000 Da (SDS-PAGE)
Cloning: uxs gene cloned by RT-PCR and expressed in Escherichia coli BL21(DE3) pLys
Names used: UDP-glucuronic acid decarboxylase; UXS

Wheatley, E.R.; Davies, D.R.; Bolwell, G.P. Characterisation and immunolocation of an 87 kDa polypeptide associated with UDP-glucuronic acid decarboxylase activity from differentiating tobacco cells (Nicotiana tabacum L.) (2002), Phytochemistry, 61, 771-780.
Organisms: Nicotiana tabacum
Natural substrates and products: UDP-D-glucuronate => UDP-D-xylose + CO2 (biosynthesis of cell wall polysaccharides and glycosylation of proteins)
Substrates and products: UDP-D-glucuronate -> UDP-D-xylose + CO2
Cofactors: NAD+
KM: 0.767 mM for UDP-glucuronic acid (pH 7.0, 37°C)
Specific activity: 17.57 µmol/min/mg
Localisation: cytosol
Subunits: ? * 87000, SDS-PAGE
Molecular weight: 87000 Da (? * 87000, SDS-PAGE); 220000 Da (gel filtration)
pH optimum: 7
pH range: 5.5-8
Stability: repeated freeze and thawing of samples results in significant loss of activity
Storage: -70°C, activity is not effected by storage for several months; 4°C, stable
Cloning: transformed with the ipt gene from Agrobacterium tumefaciens
Names used: UDP-glucuronate acid decarboxylase; UDP-glucuronic acid decarboxylase

Kobayashi, M.; Nakagawa, H.; Suda, I.; Miyagawa, I.; Matoh, T. Purification and cDNA cloning of UDP-D-glucuronate carboxy-lyase (UDP-D-xylose synthase) from pea seedlings (2002), Plant Cell Physiol., 43, 1259-1265.
Organisms: Pisum sativum
Protein: uxs1 (Q9AV98) (pea)
Substrates and products: UDP-D-glucuronate -> UDP-D-xylose + CO2
Specific activity: 1.78 µmol/min/mg (recombinant enzyme); 3.02 µmol/min/mg (purified enzyme)
Localisation: cytoplasm
Subunits: hexamer (6 * 42000, SDS-PAGE)
Molecular weight: 36100 Da (deduced from amino acid sequence); 42000 Da (6 * 42000, SDS-PAGE); 250000 Da (gel filtration)
pH optimum: 5-6; 6-7 (recombinant enzyme)
pH range: 4-8
Cloning: cDNA cloned and expressed in Escherichia coli, clone PsUXS1
Names used: UDP-D-glucuronate carboxy-lyase; UDP-D-xylose synthase; UXS

Harper, A.D.; Bar-Peled, M. Biosynthesis of UDP-xylose. Cloning and characterization of a novel Arabidopsis gene family, UXS, encoding soluble and putative membrane-bound UDP-glucuronic acid decarboxylase isoforms (2002), Plant Physiol., 130, 2188-2198.
Organisms: Arabidopsis thaliana
Protein: UXS1 (Q9LFG7) (Columbia)
Substrates and products: UDP-D-glucuronate -> UDP-D-xylose + CO2
KM: 0.19 mM for UDP-D-glucuronate (pH 7.4, 30°C)
Localisation: cytosol; membrane
Molecular weight: 42600 Da (reombinant enzyme, SDS-PAGE); 48300 Da (predicted from amino acid sequence)
pH optimum: 5.5
pH range: 4.5-9.5
Temperature optimum: 30 °C
Temperature range: 22-42 °C
Cloning: gene AtUXS1 cDNA cloned and expressed in Escherichia coli BL21(DE3) pLysS
Names used: UDP-glucuronic acid decarboxylase

Bar-Peled, M.; Griffith, C.L.; Doering, T.L. Functional cloning and characterization of a UDP-glucuronic acid decarboxylase: the pathogenic fungus Cryptococcus neoformans elucidates UDP-xylose synthesis (2001), Proc. Natl. Acad. Sci. USA, 98, 12003-12008.
Organisms: Cryptococcus neoformans
Protein: UXS1 (Q96V00) (pathogenic fungus)
Substrates and products: UDP-D-glucuronate -> UDP-D-xylose + CO2
Metals and ions: metal ions are not required
Inhibitors (-): CaCl2 (slight inhibition); MgCl2 (slight inhibition); MnCl2 (slight inhibition); NADH (not affected by NADP+, only slightly inhibited by NADPH); UDP
Molecular weight: 46500 Da (predicted from amino acid sequence); 47000 Da (recombinant enzyme, bacterial expressed)
pH optimum: 7.5
pH range: 6.5-8.5
Temperature optimum: 37 °C
Temperature range: 23-42 °C
Storage: -70°C, stable for several months
Cloning: gene UXS1 cloned and expressed in Escherichia coli BL21 (DE3)pLysS
Names used: UDP-glucuronic acid decarboxylase

Suzuki, K.; Watanabe, K.; Masumura, T.; Kitamura, S. Characterization of soluble and putative membrane-bound UDP-glucuronic acid decarboxylase (OsUXS) isoforms in rice (2004), Arch. Biochem. Biophys., 431, 169-177.
Organisms: Oryza sativa
Protein: UXS-1 (Q75PK6), Os01g0315800 (Q75PK7), UXS-3 (Q8W3J0) (UXS-1 (Q75PK6): variety Nipponbare; Os01g0315800 (Q75PK7): variety Nipponbare; UXS-3 (Q8W3J0): variety Nipponbare)
Substrates and products: UDP-D-glucuronate -> UDP-D-xylose + CO2
Cofactors: NADH (activates)
Activators (+): ATP (0.2 mM, activates to 138% of control); NADH (0.2 mM, activation to 126% of control); NADH (0.2 mM, activation to 196% of control); UDP-galactose (0.2 mM, activates to 117% of control)
Inhibitors (-): CDP (0.2 mM, 29% inhibition); CTP (0.2 mM, 15% inhibition); GDP (0.2 mM, 23% inhibition; 0.2 mM,% inhibition); GDP-mannose (0.2 mM, 17% inhibition; 0.2 mM, 19% inhibition); NADP+; TDP (0.2 mM, 64% inhibition; 0.2 mM, 93% inhibition); TMP (0.2 mM, 33% inhibition); TTP (0.2 mM, 96% inhibition; 0.2 mM, 97% inhibition); UDP-glucose (0.2 mM, 28% inhibition); UDP-xylose (0.2 mM, 39% inhibition; 0.2 mM, 41% inhibition)
KM: 0.0086 mM for UDP-D-glucuronate (pH 6.5, 37°C); 0.051 mM for UDP-D-glucuronate (pH 6.5, 37°C)
kcat: 0.16 s-1 for UDP-D-glucuronate (pH 6.5, 37°C); 1.69 s-1 for UDP-D-glucuronate (pH 6.5, 37°C)
Localisation: membrane (enzyme contains a putative membrane-binding region); soluble
Source tissue: coleoptile; leaf; root; root (low activity); seed (expression level of OsUXS2 is high during development of seed); seed (expression level of OsUXS3 is consitently high during development of seed)
pH optimum: 6.5
Temperature optimum: 40 °C
Cloning: expression in Escherichia coli
Purification: recombinant
Names used: OsUXS1; OsUXS2; OsUXS3

Bindschedler, L.V.; Wheatley, E.; Gay, E.; Cole, J.; Cottage, A.; Bolwell, G.P. Characterisation and expression of the pathway from UDP-glucose to UDP-xylose in differentiating tobacco tissue (2005), Plant Mol. Biol., 57, 285-301.
Organisms: Nicotiana tabacum
Source tissue: cell suspension culture (xylogenic); mRNA concentration is highest in tissues associated with secondary wall formation
Subunits: x * 40000
Molecular weight: 40000 Da (x * 40000)
Cloning: expression in Escherichia coli

Zhang, Q.; Shirley, N.; Lahnstein, J.; Fincher, G.B. Characterization and expression patterns of UDP-D-glucuronate decarboxylase genes in barley (2005), Plant Physiol., 138, 131-141.
Organisms: Hordeum vulgare
Protein: enzyme HvUXS1; enzyme HvUXS2; enzyme HvUXS3; enzyme HvUXS4
Substrates and products: UDP-D-glucuronate => UDP-D-xylose + CO2
Cofactors: NAD+ (enzyme HvUXS1 is associated with a single NAD+)
Inhibitors (-): UDP-D-Gal (slight inhibition of enzyme HvUXS1); UDP-D-Glc (slight inhibition of enzyme HvUXS1); UDP-D-Xyl (feedback inhibition of HvUXS1, strong inhibition at 0.6 mM)
KM: 0.12 mM for UDP-D-glucuronate (enzyme HvUXS1)
kcat: 2.7 s-1 for UDP-D-glucuronate (enzyme HvUXS1)
Specific activity: 0.099 µmol/min/mg (enzyme HvUXS1)
Localisation: cytosol (enzyme HvUXS1)
Source tissue: coleoptile (transcriptional activity of enzyme HvUXS2 is relatively high in mature root, coleoptiles, and stems, compared with root tips, leaves and floral tissues); coleoptile (transcriptional activity of enzyme HvUXS4 is relatively high in mature root, coleoptiles, and stems, compared with root tips, leaves and floral tissues); inflorescence (HvUXS3 mRNA is low in all tissues); inflorescence (the abundance of HvUXS1 mRNA is 10fold higher in mature roots and stems than in leaves, developing grains, or floral tissues); inflorescence (transcriptional activity of enzyme HvUXS2 is relatively high in mature root, coleoptiles, and stems, compared with root tips, leaves and floral tissues); inflorescence (transcriptional activity of enzyme HvUXS4 is relatively high in mature root, coleoptiles, and stems, compared with root tips, leaves and floral tissues); leaf (HvUXS3 mRNA is low in all tissues); leaf (the abundance of HvUXS1 mRNA is 10fold higher in mature roots and stems than in leaves, developing grains, or floral tissues); leaf (transcriptional activity of enzyme HvUXS2 is relatively high in mature root, coleoptiles, and stems, compared with root tips, leaves and floral tissues); leaf (transcriptional activity of enzyme HvUXS4 is relatively high in mature root, coleoptiles, and stems, compared with root tips, leaves and floral tissues); enzyme HvUXS1 is most abundant among the 4HvUXs genes, accounting for more than 80% of total HvUXS transcripts in most of the tissues examined; root (HvUXS3 mRNA is low in all tissues); root (the abundance of HvUXS1 mRNA is 10fold higher in mature roots and stems than in leaves, developing grains, or floral tissues); root (transcriptional activity of enzyme HvUXS2 is relatively high in mature root, coleoptiles, and stems, compared with root tips, leaves and floral tissues); root (transcriptional activity of enzyme HvUXS4 is relatively high in mature root, coleoptiles, and stems, compared with root tips, leaves and floral tissues); root tip (transcriptional activity of enzyme HvUXS2 is relatively high in mature root, coleoptiles, and stems, compared with root tips, leaves and floral tissues); root tip (transcriptional activity of enzyme HvUXS4 is relatively high in mature root, coleoptiles, and stems, compared with root tips, leaves and floral tissues); seed (the abundance of HvUXS1 mRNA is 10fold higher in mature roots and stems than in leaves, developing grains, or floral tissues); stem (HvUXS3 mRNA is low in all tissues); stem (the abundance of HvUXS1 mRNA is 10fold higher in mature roots and stems than in leaves, developing grains, or floral tissues); stem (transcriptional activity of enzyme HvUXS2 is relatively high in mature root, coleoptiles, and stems, compared with root tips, leaves and floral tissues); stem (transcriptional activity of enzyme HvUXS4 is relatively high in mature root, coleoptiles, and stems, compared with root tips, leaves and floral tissues)
pH optimum: 6.5 (enzyme HvUXS1)
Cloning: expression of HvUXS1 cDNA in Escherichia coli
Names used: HvUXS1; HvUXS2; HvUXS3; HvUXS4

Bindschedler, L.V.; Tuerck, J.; Maunders, M.; Ruel, K.; Petit-Conil, M.; Danoun, S.; Boudet, A.M.; Joseleau, J.P.; Bolwell, G.P. Modification of hemicellulose content by antisense down-regulation of UDP-glucuronate decarboxylase in tobacco and its consequences for cellulose extractability (2007), Phytochemistry, 68, 2635-2648.
Organisms: Nicotiana tabacum
Protein: Q6IVK5 (cultivar K326)
Substrates and products: UDP-D-glucuronate -> UDP-D-xylose + CO2
Source tissue: internode
Molecular weight: 40000 Da (SDS-PAGE)
Cloning: expressed in Escherichia coli
Names used: UDPGlcADCX1

Jiang, S.S.; Liu, M.C.; Teng, L.J.; Wang, W.B.; Hsueh, P.R.; Liaw, S.J. Proteus mirabilis pmrI, an RppA-regulated gene necessary for polymyxin B resistance, biofilm formation, and urothelial cell invasion (2010), Antimicrob. Agents Chemother., 54, 1564-1571.
Organisms: Proteus mirabilis, Proteus mirabilis N2
Protein: arnA (C9E3L0) [Proteus mirabilis, Proteus mirabilis N2]
Expression: up-regulated (expression of PpmrI can be induced by polymyxin B via RppA, a response regulator of the bacterial two-component system. Together, these results reveal a mechanism by which Proteus mirabilis regulates polymyxin B resistance and virulence) [Proteus mirabilis]
Variants: by using Tn5 transposon mutagenesis, a gene, PpmrI, is identified which plays important roles in controlling lipopolysaccharides modification, polymyxin B susceptibility, biofilm formation, and cell invasion in Proteus mirabilis. The expression of PpmrI can be induced by polymyxin B via RppA, a response regulator of the bacterial two-component system. Together, these results reveal a mechanism by which Proteus mirabilis regulates polymyxin B resistance and virulence [Proteus mirabilis]
Cloning: expression in Escherichia coli BL21 as His-tagged enzyme [Proteus mirabilis]
Names used: UDP-glucuronic acid decarboxylase [Proteus mirabilis]

Simkhada, D.; Oh, T.J.; Pageni, B.B.; Lee, H.C.; Liou, K.; Sohng, J.K. Characterization of CalS9 in the biosynthesis of UDP-xylose and the production of xylosyl-attached hybrid compound (2009), Appl. Microbiol. Biotechnol., 83, 885-895.
Organisms: Micromonospora echinospora subsp. calichensis
Natural substrates and products: UDP-D-glucuronate -> UDP-D-xylose + CO2
Cofactors: NAD+
Molecular weight: 33000 Da (SDS-PAGE)
Cloning: expression in Escherichia coli BL21 (DE3), the deoxysugar biosynthesis of Streptomyces sp. KCTC 0041BP is inactivated by gene replacement to generate Streptomyces sp. GerSM2 mutant, which is unable to produce dihydrochalcomycin, calS9 UDP-xylose biosynthetic genes are cloned in an integrative plasmid pSET152 to generate pBPDS, which is heterologously expressed in Streptomyces sp. GerSM2. A glycosylated product, a 5-O-xylosyl-chalconolide derivative, in the conjugal transformants is isolated
Names used: UDP-GlcA decarboxylase

Simkhada, D.; Kim, E.; Lee, H.C.; Sohng, J.K. Metabolic engineering of Escherichia coli for the biological synthesis of 7-O-xylosyl naringenin (2009), Mol. Cells, 28, 397-401.
Organisms: Micromonospora echinospora subsp. calichensis
Natural substrates and products: UDP-D-glucuronate -> UDP-D-xylose + CO2
Cloning: an Escherichia coli system containing the sugar biosynthetic pathway and the glycosyltransferase gene from Arabidopsis thaliana for the production of xylosylated naringenin is generated, Escherichia coli XL1-Blue (MRF) is used as a host cell for recombinant plasmid preparation and DNA manipulation, whereas Escherichia coli BL21 (DE3) DELTApgi is used for biotransformation of the recombinant
Names used: UDP-glucuronic acid decarboxylase

Coyne, M.J.; Fletcher, C.M.; Reinap, B.; Comstock, L.E. UDP-glucuronic acid decarboxylases of Bacteroides fragilis and their prevalence in bacteria (2011), J. Bacteriol., 193, 5252-5259.
Organisms: Bacteroides fragilis, Bacteroides fragilis NCTC 9343
Substrates and products: no activity with UDP-galacturonate [Bacteroides fragilis, Bacteroides fragilis NCTC 9343]; UDP-D-glucuronate -> UDP-D-xylose + CO2 (specific substrate) [Bacteroides fragilis, Bacteroides fragilis NCTC 9343]
Cofactors: NAD+ [Bacteroides fragilis]
Function: malfunction (deletion of genes Uxs1 and Uxs2 separately does not result in the loss of a detectable phenotype, but deletion of both genes abrogates polysaccharide F synthesis) [Bacteroides fragilis]
Cloning: expressed in Escherichia coli BL21(DE3) cells [Bacteroides fragilis]
Purification: Co2+-charged Talon Dynabead chromatography [Bacteroides fragilis]
Names used: UDP-GlcA decarboxylase [Bacteroides fragilis]; UDP-glucuronic acid decarboxylase [Bacteroides fragilis]; Uxs1 (isoform) [Bacteroides fragilis]; Uxs2 (isoform) [Bacteroides fragilis]

Pan, Y.; Wang, X.; Liu, H.; Zhang, G.; Ma, Z. Molecular cloning of three UDP-glucuronate decarboxylase genes that are preferentially expressed in Gossypium fibers from elongation to secondary cell wall synthesis (2010), J. Plant Biol., 53, 367-373.
Organisms: Gossypium barbadense, Gossypium barbadense Pima90-53, Gossypium hirsutum CRI-8, Gossypium hirsutum
Protein: cultivar Pima90-53 [Gossypium barbadense]; G8XR12, G8XR13, G8XR16 (G8XR12: UXS2 isoform; cultivar CRI 8; G8XR13: UXS3 isoform; cultivar CRI 8; G8XR16: UXS1 isoform; cultivar CRI 8) [Gossypium hirsutum]
Natural substrates and products: UDP-D-glucuronate -> UDP-D-xylose + CO2 [Gossypium hirsutum, Gossypium barbadense, Gossypium barbadense Pima90-53, Gossypium hirsutum CRI-8]
Cofactors: NAD+ [Gossypium hirsutum, Gossypium barbadense]
Expression: up-regulated (UXS transcripts are preferentially expressed during fiber development, from elongation through the stage of secondary cell wall synthesis) [Gossypium barbadense, Gossypium hirsutum]; up-regulated (the enzyme is preferentially expressed during fiber development, from elongation through the stage of secondary cell wall synthesis) [Gossypium hirsutum, Gossypium barbadense]
Source tissue: fiber [Gossypium hirsutum, Gossypium barbadense]; plant ovule [Gossypium barbadense, Gossypium hirsutum]
Subunits: x * 60000, isoform UXS1, SDS-PAGE [Gossypium hirsutum]; x * 60000, isoform UXS3, SDS-PAGE [Gossypium hirsutum]; x * 66700, isoform UXS2, SDS-PAGE [Gossypium hirsutum]; x * 60700, isoform UXS2, SDS-PAGE [Gossypium hirsutum]
Molecular weight: 60000 Da (x * 60000, isoform UXS1, SDS-PAGE) [Gossypium hirsutum]; 60000 Da (x * 60000, isoform UXS3, SDS-PAGE) [Gossypium hirsutum]; 60700 Da (x * 60700, isoform UXS2, SDS-PAGE) [Gossypium hirsutum]; 66700 Da (x * 66700, isoform UXS2, SDS-PAGE) [Gossypium hirsutum]
Cloning: expressed in Escherichia coli BL21 (DE3) pLysS cells [Gossypium hirsutum]; expressed in Escherichia coli BL21(DE3) cells [Gossypium hirsutum]
Purification: His Ni-Superflow resin column chromatography [Gossypium hirsutum]
Names used: UXS [Gossypium barbadense, Gossypium hirsutum]; Uxs1 (isoform) [Gossypium hirsutum]; Uxs2 (isoform) [Gossypium hirsutum]; UXS3 (isoform) [Gossypium hirsutum]

Du, Q.; Pan, W.; Tian, J.; Li, B.; Zhang, D. The UDP-glucuronate decarboxylase gene family in Populus: structure, expression, and association genetics (2013), PLoS ONE, 8, e60880.
Organisms: Populus tomentosa
Protein: UXS5 (N0A0C4), UXS1 (N0A0D3), N0A414, UXS6 (N0A422), UXS2 (N0A8N3), UXS7 (N0A8N8), UXS4 (N0A9U2) (UXS5 (N0A0C4): isoform UXS5; UXS1 (N0A0D3): isoform UXS1; N0A414: isoform UXS3; UXS6 (N0A422): isoform UXS6; UXS2 (N0A8N3): isoform UXS2; UXS7 (N0A8N8): isoform UXS7; UXS4 (N0A9U2): isoform UXS4)
Natural substrates and products: UDP-D-glucuronate -> UDP-D-xylose + CO2
Cofactors: NAD+
Function: physiological function (UDP-glucuronate decarboxylase is a key enzyme in the synthesis of UDP-xylose for the formation of xylans during cell wall biosynthesis)
Source tissue: bark; cambium; leaf; leaf (highest expression of isoform UXS1 in mature leaf); leaf (highest expression of isoform UXS5 in mature leaf); phloem; root; shoot meristem; xylem; xylem (highest expression of isoform UXS3 in immature xylem)
Subunits: x * 38500, isoform UXS3, calculated from amino acid sequence; x * 39000, isoform UXS7, calculated from amino acid sequence; x * 39100, isoform UXS6, calculated from amino acid sequence; x * 47500, isoform UXS4, calculated from amino acid sequence; x * 48300, isoform UXS1, calculated from amino acid sequence; x * 49400, isoform UXS5, calculated from amino acid sequence; x * 49700, isoform UXS2, calculated from amino acid sequence
Molecular weight: 38500 Da (x * 38500, isoform UXS3, calculated from amino acid sequence); 39000 Da (x * 39000, isoform UXS7, calculated from amino acid sequence); 39100 Da (x * 39100, isoform UXS6, calculated from amino acid sequence); 47500 Da (x * 47500, isoform UXS4, calculated from amino acid sequence); 48300 Da (x * 48300, isoform UXS1, calculated from amino acid sequence); 49400 Da (x * 49400, isoform UXS5, calculated from amino acid sequence); 49700 Da (x * 49700, isoform UXS2, calculated from amino acid sequence)
pI: 6.7 (isoform UXS6, calculated from amino acid sequence); 7.7 (isoform UXS7, calculated from amino acid sequence); 8.1 (isoform UXS2, calculated from amino acid sequence); 8.4 (isoform UXS3, calculated from amino acid sequence); 8.7 (isoform UXS4, calculated from amino acid sequence); 8.9 (isoform UXS1, calculated from amino acid sequence); 9.4 (isoform UXS5, calculated from amino acid sequence)
Names used: Uxs1 (isoform); Uxs2 (isoform); UXS3 (isoform); UXS4 (isoform); UXS5 (isoform); UXS6 (isoform); UXS7 (isoform)

Li, O.; Qian, C.D.; Zheng, D.Q.; Wang, P.M.; Liu, Y.; Jiang, X.H.; Wu, X.C. Two UDP-glucuronic acid decarboxylases involved in the biosynthesis of a bacterial exopolysaccharide in Paenibacillus elgii (2015), Appl. Microbiol. Biotechnol., 99, 3127-3139 .
Organisms: Paenibacillus elgii, Paenibacillus elgii B69
Function: physiological function (the intracellular UDP-xylose and UDP-glucuronic acid levels are affected in isoform Uxs1 or Uxs2 knockout strains. The knockout of either Uxs1 or Uxs2 reduces the polysaccharide production and changes the monosaccharide ratio. No polysaccharide is found in the Uxs1/Uxs2 double knockout strain) [Paenibacillus elgii]
Names used: PelgB_010100016590 (gene name, isoform Uxs1) [Paenibacillus elgii]; PelgB_010100037712 (gene name, isoform Uxs2) [Paenibacillus elgii]

Zhang, D.; Pan, Y.; Zhang, Y.; Li, Z.; Wu, L.; Liu, H.; Zhang, G.; Wang, X.; Ma, Z. Antisense expression of Gossypium hirsutum UDP-glucuronate decarboxylase in Arabidopsis leads to changes in cell wall components (2016), Genet. Mol. Res., 15, FEHLT .
Organisms: Gossypium hirsutum
Function: physiological function (expression in an antisense orientation in Arabidopsis thaliana. Transgenic plant show shorter roots, earlier blossom formation, and delayed senescence. Levels of rhamnose, mannose, galactose, glucose, xylose, and cellulose are reduced in some of the down-regulated antisense plants)
Localisation: cytoplasm
Names used: UXS3